Pathway figure: Development and validation of a method to deliver vitamin A to macrophages
Paper: Development and validation of a method to deliver vitamin A to macrophages. Pooja Acharya, et al. Methods Enzymol. ;674:363-389. PMC9661891, F1

Caption: The enzyme β-carotene oxygenase 1 catalyzes the conversion of β-carotene to retinal, the first vitamin A intermediate. This scheme highlights the metabolic pathway of vitamin A formation and the main vitamin A metabolites.
